Relations of Homo sapiens RDH8 in HumanCyc, through Pathway Commons
The pairs below are inferred automatically from reactions and complexes. Any citations are for those, not for the pair itself.

RDH8 catalyses a step that follows the step catalysed by ABCA4 [PMID 9490294, 10075733, 10753906, 11123914, 15865448].
RDH8 catalyses a step that precedes the step catalysed by RBP4 [PMID 2444024, 10753906].